Sgcz (MGI:MGI:2388820)
Organism: Mus musculus
Type: Gene Ontology causal activity model

Annotated activities:
- Sgcz acts causally upstream of or within membrane organization [author statement supported by traceable reference: PMID 12189167]
- Sgcz has protein binding; input Sgcd [physical interaction: PMID 12189167]
- Sgcz has protein binding; input Sgcg [physical interaction: PMID 12189167]
Other statements:
- Sgcz (located in plasma membrane (part of muscle cell)) [direct assay: PMID 12189167]
- Sgcz (part of sarcoglycan complex) [direct assay: PMID 12189167]